Signaling pathways that regulate cytokine AREs post-transcriptionally
Control of Cytokine mRNA Expression by RNA-binding Proteins and microRNAs. V. Palanisamy, et al. J Dent Res. 2012 Jul;91(7):651-658. PMC3383846, Figure 2

Signaling pathways that regulate cytokine AREs post-transcriptionally. The p38 pathway is the best-described signaling pathway that regulates AU-rich element (ARE)-mediated cytokine degradation. Activation of IL-1β receptors and the Toll-like receptor (TLR) family stimulates p38 MAPK signaling via signaling intermediates, including MKK3/6. Active p38 dictates mRNA stability through activation of MK2, which subsequently phosphorylates and inactivates TTP. Once inactivated, phosphorylated TTP dissociates from the ARE region of cytokine transcripts to enhance mRNA stability and translation, thereby causing an increase in cytokine secretion that can promote chronic inflammation and inflammatory disease progression if not properly regulated. In addition, the phosphatidylinositol-3 kinase (PI3K) pathway can also post-transcriptionally regulate mRNAs through AKT phosphorylation of RBPs. This phosphorylation alleviates the mRNAs of RBPs that normally destabilize the mRNA and results in increased mRNA stability and thus increased cytokine protein production and secretion, which, if not properly controlled, can induce chronic inflammation.

Automatic matches of the figure's words to Homo sapiens gene names (unchecked): IL16, TLR4, BRF1, IL6
